Pathway figure: Inflammatory pathway
Paper: Botanicals and Their Bioactive Phytochemicals for Women’s Health. Birgit M. Dietz, et al. Pharmacol Rev. 2016 Oct;68(4):1026-1073. PMC5050441, F36

Caption: Inflammatory pathway. Many botanicals are anti-inflammatory, inhibiting production of inflammatory biomarkers that are often overexpressed in breast cancer (i.e., cytokines, iNOS and COX-2). Electrophilic botanicals covalently modify both IKK and NF-κB to inhibit phosphorylation and DNA binding, respectively. Many phytochemicals also inhibit COX-2 and thus the production of PGE2.
